Organism: Bacillus cereus (strain B4264)

Sub-pathway: S-methyl-5-thio-alpha-D-ribose 1-phosphate from S-methyl-5'-thioadenosine (hydrolase route)
Step 1 of 2: 5'-methylthioadenosine/S-adenosylhomocysteine nucleosidase, gene mtnN (BCB4264_A4493), UniProt B7HE08, EC 3.2.2.9
  S-adenosyl-L-homocysteine + H2O = S-(5-deoxy-D-ribos-5-yl)-L-homocysteine + adenine [RHEA:17805]
  S-methyl-5'-thioadenosine + H2O = 5-(methylsulfanyl)-D-ribose + adenine [RHEA:13617]
  5'-deoxyadenosine + H2O => 5-deoxy-D-ribose + adenine [RHEA:29859]
  Function: Catalyzes the irreversible cleavage of the glycosidic bond in both 5'-methylthioadenosine (MTA) and S-adenosylhomocysteine (SAH/AdoHcy) to adenine and the corresponding thioribose, 5'-methylthioribose and S-ribosylhomocysteine, respectively. Also cleaves 5'-deoxyadenosine, a toxic by-product of radical S-adenosylmethionine (SAM) enzymes, into 5-deoxyribose and adenine.
  Evidence for the pathway: by sequence model
Step 2 of 2: Methylthioribose kinase, gene mtnK (BCB4264_A4140), UniProt B7H924, EC 2.7.1.100
  5-(methylsulfanyl)-D-ribose + ATP = 5-(methylsulfanyl)-alpha-D-ribose 1-phosphate + ADP + H(+) [RHEA:22312]
  Evidence for the pathway: by sequence model

Sub-pathway: L-methionine from S-methyl-5-thio-alpha-D-ribose 1-phosphate
Step 2 of 6: Methylthioribulose-1-phosphate dehydratase, gene mtnB (BCB4264_A4147), UniProt B7H929, EC 4.2.1.109
  5-(methylsulfanyl)-D-ribulose 1-phosphate = 5-methylsulfanyl-2,3-dioxopentyl phosphate + H2O [RHEA:15549]
  Cofactors: Zn(2+)
  Evidence for the pathway: by sequence model
Step 3 of 6: 2,3-diketo-5-methylthiopentyl-1-phosphate enolase, gene mtnW (BCB4264_A4145), UniProt B7H927, EC 5.3.2.5
  5-methylsulfanyl-2,3-dioxopentyl phosphate = 2-hydroxy-5-methylsulfanyl-3-oxopent-1-enyl phosphate [RHEA:18769]
  Cofactors: Mg(2+)
  Evidence for the pathway: by sequence model
Step 4 of 6: 2-hydroxy-3-keto-5-methylthiopentenyl-1-phosphate phosphatase, gene mtnX (BCB4264_A4146), UniProt B7H928, EC 3.1.3.87
  2-hydroxy-5-methylsulfanyl-3-oxopent-1-enyl phosphate + H2O = 1,2-dihydroxy-5-(methylsulfanyl)pent-1-en-3-one + phosphate [RHEA:14481]
  Evidence for the pathway: by sequence model

Pathway: L-methionine biosynthesis via salvage pathway (amino-acid biosynthesis) in Bacillus cereus (strain B4264).
